# Slitrk2
Organism: Mus musculus
Protein name: SLIT and NTRK-like protein 2

Receptors in cell-cell communication lists:
- Ptprs (Receptor-type tyrosine-protein phosphatase S): listed by CellChatDB v2, ConnectomeDB2025, LIANA mouse consensus, OmniPath ligrecextra; SLITRK signalling; secreted signaling; inferred from the human pair; PMID 30648269, 30822649, 23345436
- Ptprd (Receptor-type tyrosine-protein phosphatase delta): listed by CellChatDB v2, ConnectomeDB2025, OmniPath ligrecextra; SLITRK signalling; secreted signaling; PMID 30648269, 30822649, 23345436, 25989451